Organism: Pseudomonas aeruginosa PAO1
Source: PAMDB

## Proteins
2-isopropylmalate synthase (leuA, PA3792); Acetate kinase (ackA, PA0836); Acetyl-CoA acetyltransferase (atoB, PA2001); Acetyl-coenzyme A carboxylase carboxyl transferase subunit alpha (accA, PA3639); Acetyl-coenzyme A carboxylase carboxyl transferase subunit beta (accD, PA3112); Acetyl-coenzyme A synthetase (acs, PA0887); Biotin carboxylase (accC, PA4848); D-lactate dehydrogenase_ (ldhA, PA0927); Dihydrolipoyllysine-residue acetyltransferase component of pyruvate dehydrogenase complex (aceF, PA5016); Fumarate hydratase class II (fumC, PA0854); Glyoxylate/hydroxypyruvate reductase B (ghrB, PA2263); L-lactate dehydrogenase [cytochrome] (lldD, PA4771); Lactoylglutathione lyase (gloA, PA3524); Malate synthase G (glcB, PA0482); Malate:quinone oxidoreductase (mqo, PA3452); Molecular chaperone Hsp31 and glyoxalase 3 (hchA, PA1135); NAD-dependent malic enzyme (sfcA, PA3471); NADP-dependent malic enzyme (maeB, PA5046); Phosphate acetyltransferase (pta, PA0835); Phosphoenolpyruvate carboxykinase [ATP] (pckA, PA5192); Phosphoenolpyruvate carboxylase (ppc, PA3687); Phosphoenolpyruvate synthase (ppsA, PA1770); Pyruvate dehydrogenase E1 component (aceE, PA5015); Pyruvate dehydrogenase [cytochrome] (poxB, PA5297); Pyruvate kinase I (pykF, PA1498); Pyruvate kinase II (pykA, PA4329)

## Metabolites
(S)-Lactaldehyde; 2-Isopropylmalic acid; 3-Carboxy-3-hydroxy-isocaproate; ADP; Acetaldehyde; Acetic acid; Acetoacetyl-CoA; Acetyl-CoA; Acetylphosphate; Adenosine monophosphate; Adenosine triphosphate; Aldehyde; Carbon dioxide; Coenzyme A; D-Lactaldehyde; D-Lactic acid; Dihydroxyacetone phosphate; Enzyme N6-(dihydrolipoyl)lysine; Ferricytochrome c; Ferrocytochrome c; Formic acid; Fumaric acid; Glutathione; Glycolate; Glyoxylic acid; Hydrogen carbonate; Hydrogen ion; Hydroquinone; L-Lactic acid; L-Malic acid; Lactaldehyde; Malonyl-CoA; NAD; NADH; NADP; NADPH; Oxalacetic acid; Phosphate; Phosphoenolpyruvic acid; Pyrophosphate; Pyruvaldehyde; Pyruvic acid; Quinone; S-Lactoylglutathione; Thiamine pyrophosphate; Water; a-Ketoisovaleric acid

Pathway: Pyruvate metabolism (pae00620)